Organism: Homo sapiens
Source: CollecTRI
Content: signed transcription factor to target gene interactions collected from curated and text-mined resources

Repressed targets (1):
- DLL1 (delta like canonical Notch ligand 1): ExTRI, NTNU curated; PMID 24512687

Targets with no sign in the literature, counted as activated by default (1):
- NCAM1 (neural cell adhesion molecule 1): ExTRI; PMID 8798433

Transcription factor: CUX2 (cut like homeobox 2)
